A biochemical reaction

Equation:
ATP + L-Histidine + 4-Aminobutanoate <=> ADP + Orthophosphate + Homocarnosine

Compounds:
ATP (C00002, C10H16N5O13P3)
ADP (C00008, C10H15N5O10P2)
Orthophosphate (C00009, H3PO4)
L-Histidine (C00135, C6H9N3O2)
4-Aminobutanoate (C00334, C4H9NO2)
Homocarnosine (C00884, C10H16N4O3)

Substrate-product pairs:
ATP / ADP (RC00002)
L-Histidine / Homocarnosine (RC00064)
4-Aminobutanoate / Homocarnosine (RC00090)

Pathways:
Arginine and proline metabolism (map00330)
Metabolic pathways (map01100)

Name of this reaction: L-histidine:4-aminobutanoate ligase (ADP-forming)
KEGG reaction R01991

Enzymes:
carnosine synthase (EC 6.3.2.11)

Orthologs:
carnosine synthase (CRNS1, ATPGD1, K14755): human CARNS1

Cross-references:
RHEA: 59571
